Adenosine receptor A2a (ADORA2A, UniProt P29274)

Organism: Homo sapiens

Function:
Receptor for adenosine. The activity of this receptor is mediated by G proteins which activate adenylyl cyclase

Transport:
Adenosine: Extracellular Space => Cytosol; transporter in Cell Membrane

Reactions it takes part in:
Adenosine receptor A2a + Guanosine triphosphate => Adenosine receptor A2a + Guanosine diphosphate + Guanine nucleotide-binding protein gamma-beta + Guanine nucleotide-binding protein alpha; catalysed by Guanine nucleotide-binding protein alpha-beta-gamma